Reaction: trimethylamine + MK-8 + H2O = Menaquinol 8 + H(+) + trimethylamine N-oxide
Mass and charge balanced.
Compounds:
- trimethylamine (MNXM1094294; chebi:58389), C3H10N, charge 1, SMILES C[NH+](C)C
- MK-8 (MNXM1370053; chebi:205208), C51H72O2, charge 0, SMILES CC(C)=CCCC(C)=CCCC(C)=CCCC(C)=CCCC(C)=CCCC(C)=CCCC(C)=CCCC(C)=CCC1=C(C)C(=O)C2=C(C=CC=C2)C1=O
- H2O (WATER; mnx:WATER), H2O, charge 0, SMILES [H]O[H]
- Menaquinol 8 (MNXM1368769; biggM:mql8), C51H74O2, charge 0, SMILES CC(C)=CCCC(C)=CCCC(C)=CCCC(C)=CCCC(C)=CCCC(C)=CCCC(C)=CCCC(C)=CCC1=C(O)C2=C(C=CC=C2)C(O)=C1C
- H(+) (MNXM1; mnx:PROTON), H, charge 1, SMILES [H+]
- trimethylamine N-oxide (MNXM736072; chebi:15724), C3H9NO, charge 0, SMILES C[N+](C)(C)[O-]

The same reaction in each source database:
- BiGG: H2O H2O + Menaquinone 8 + Trimethylamine = H+ + Menaquinol 8 + Trimethylamine N-oxide

Names: Trimethylamine N-oxide reductase (menaquinol 8)

Source identifiers: BiGG TMAOR1
MetaNetX MNXR197778
